A biochemical reaction

[Equation]
Geranyl diphosphate <=> (-)-Bornyl diphosphate

[Compounds]
Geranyl diphosphate (C00341, C10H20O7P2)
(-)-Bornyl diphosphate (C20664, C10H20O7P2)

[Substrate-product pairs]
Geranyl diphosphate / (-)-Bornyl diphosphate (RC00636)

Name of this reaction: (-)-bornyl-diphosphate lyase (decyclizing)
KEGG reaction R10509

[Enzymes]
(-)-bornyl diphosphate synthase (EC 5.5.1.22)

[Cross-references]
RHEA: 32710
